mannose-6-phosphate isomerase (type I) (EC 5.3.1.8): catalytic mechanism

Mannose-6-phosphate isomerase or phosphomannose isomerase (EC:5.3.1.8) (PMI) is the enzyme that catalyses the interconversion of mannose-6-phosphate and fructose-6-phosphate. In eukaryotes PMI is involved in the synthesis of GDP-mannose, a constituent of N- and O-linked glycans and GPI anchors and in prokaryotes it participates in a variety of pathways, including capsular polysaccharide biosynthesis and D-mannose metabolism. PMIs in this entry belong to the cupin superfamily whose functions range from isomerase and epimerase activities involved in the modification of cell wall carbohydrates in bacteria and plants, to non-enzymatic storage proteins in plant seeds, and transcription factors linked to congenital baldness in mammals [PMID: 11165500].
Reference protein: Mannose-6-phosphate isomerase, PMI1 (P34948) of Candida albicans (strain SC5314 / ATCC MYA-2876) (Yeast)
Reaction: D-mannopyranose 6-phosphate(2-) (CHEBI:58735) => D-fructofuranose 6-phosphate(2-) (CHEBI:61527)

Mechanism proposal 1 (rating 3 of 3): The reversible isomerisation reaction between M6P and F6P catalysed by PMI proceeds through a proton transfer between the two oxygen atoms O1 and O2 and a hydrogen transfer between the two carbon atoms C1 and C2 of the substrate and is thought to proceed through a “proton transfer mechanism” via a 1,2-cis-enediol(ate) high-energy intermediate. After the ligand has been bound, it undergoes ring opening which is assisted by the zinc-bound water molecule and Gln111, displacement of electrons and protontropy between the oxygen atoms O1 and O5 induce cleavage of the C1--O5 bond and generate the open form of M6P. This ring opening is followed by conformational change of the substrate and water displacement: following displacement of the zinc-bound water molecule, zinc coordination of the O1 oxygen atom of M6P allows favourable interaction of its hydroxyl group on C2 with the nearby Lys136. The neutral Lys136-NH2 residue thereafter abstracts the hydrogen on C2 of M6P to yield the first 1,2-cis-enediolate HEI stabilised through interaction with Zn(II) and Lys136-NH. This is followed by proton transfer between O1 and O2, yielding the second 1,2-cis-enediolate HEI. Then the linear F6P is formed by protonation of the C1 carbon atom of the HEI on its Si face by Lys136-NH, regenerating the Lys136. Finally ring closure occurs after the entry of a new water molecule and cyclisation, β-D-fructofuranose 6-phosphate (β-F6P) is released from the active site upon binding of β-M6P.
Step 1. The ring of M6P opens.
Step 2. Lys136 deprotonates C2 causing a keto-enol tautomerisation. The enolate becomes coordinated to the zinc ion in place of the water after a conformational change.
Step 3. Intramolecular proton transfer from O2 to O1.
Step 4. The enolate collapses upon protonation by Lys136. A new water molecule coordinates to the zinc ion.
Step 5. The ring closes and the product is formed.
Chemical components: cyclisation, overall product formed, assisted keto-enol tautomerisation, decyclisation, coordination to a metal ion, overall reactant used, decoordination from a metal ion, proton transfer
References: JmjC: cupin metalloenzyme-like domains in jumonji, hairless and phospholipase A2beta. (PMID:11165500); The reaction mechanism of type I phosphomannose isomerases: new information from inhibition and polarizable molecular mechanics studies. (PMID:21058398); Cupin-type phosphoglucose isomerases (Cupin-PGIs) constitute a novel metal-dependent PGI family representing a convergent line of PGI evolution. (PMID:15716432)

Catalytic residues:
- Arg304 (Arg304 in PDB 1pmi chain A, CATH 2.60.120.10): electrostatic stabiliser
- Glu138 (Glu138 in PDB 1pmi chain A, CATH 2.60.120.10): metal ligand, modifies pKa
- His285 (His285 in PDB 1pmi chain A, CATH 2.60.120.10): metal ligand
- Lys310 (Lys310 in PDB 1pmi chain A, CATH 1.10.441.10): electrostatic stabiliser
- His113 (His113 in PDB 1pmi chain A, CATH 2.60.120.10): metal ligand
- Lys136 (Lys136 in PDB 1pmi chain A, CATH 2.60.120.10): proton acceptor, proton donor
- Ser109 (Ser109 in PDB 1pmi chain A, CATH 2.60.120.10): electrostatic stabiliser
- Gln111 (Gln111 in PDB 1pmi chain A, CATH 2.60.120.10): activator, metal ligand
